Relations of Homo sapiens RRP36 in Comparative Toxicogenomics Database, through Pathway Commons
Pathway Commons computed the links between genes from records about chemicals. Many just mean that two genes share a chemical or a treatment in the cited papers.

RRP36 has its expression controlled by PIK3CA [PMID 20453058].
RRP36 has its state changed by OGA.
RRP36 is affected by FR900359 [PMID 37730182]; Lactic Acid [PMID 30851411]; Resveratrol [PMID 23557933]; atrazine [PMID 22378314]; bisphenol A [PMID 29275510]; doxorubicin [PMID 29803840]; enzyme inhibitor [PMID 23301498]; lead(0) [PMID 28903495]; methylmercury chloride [PMID 28001369]; paracetamol [PMID 22230336]; ribonucleotide; sodium arsenite [PMID 34032870]; temozolomide [PMID 31758290]; valproic acid [PMID 23179753, 25979313, 26272509].